Possible Homo sapiens genes, matched automatically to the figure's text: C3AR1, C5, C5AR1, C3, ERVK-2, C6, C7, C8A, C8B, C8G, C9, ERVK-3, C1QA, C1QB

Caption: Antibody-mediated complement activation. Binding of C1q to antibody-bound virus-infected cells leads to activation of the classical complement pathway. C3 convertase (C4bC2a) is formed and cleaves C3 into C3a and C3b. Active C4b can be cleaved into the enzymatically inactive form C4d, which serves as a marker for complement activation. Further downstream in the classical complement pathway, C5 is cleaved into C5a and C5b. C3a and C5a are anaphylatoxins that stimulate a pro-inflammatory environment, although they act in different ways: C3a induces C3aR signaling, whereas C5a inhibits C3aR expression. C3b binds to pathogens and infected cells, leading to phagocytosis through complement receptors found on immune cells. The terminal complement components will assemble into the membrane attack complex (MAC), resulting in direct lysis of the infected cell. C3aR, C3a Receptor; MAC, membrane attack complex; RSV, respiratory syncytial virus.
Paper: Fc-Mediated Antibody Effector Functions During Respiratory Syncytial Virus Infection and Disease. Elisabeth A. van Erp, et al. Front Immunol. 2019;10:548. PMC6438959, F4
Pathway figure: Antibody-mediated complement activation
